Pathway: phosphatidylethanolamine biosynthesis
Organism: Schizosaccharomyces pombe (strain 972 / ATCC 24843) (Fission yeast)

Class: Phospholipid metabolism

Sub-pathway: phosphatidylethanolamine from CDP-diacylglycerol
Step 1 of 2: CDP-diacylglycerol--serine O-phosphatidyltransferase, gene pps1, UniProt O94584, EC 2.7.8.8
  a CDP-1,2-diacyl-sn-glycerol + L-serine = a 1,2-diacyl-sn-glycero-3-phospho-L-serine + CMP + H(+) [RHEA:16913] PMID:17905925
  Location: Endoplasmic reticulum membrane; Multi-pass membrane protein. Cytoplasmic vesicle membrane
Step 2 of 2: Phosphatidylserine decarboxylase proenzyme 1, mitochondrial, gene psd1, UniProt O14333, EC 4.1.1.65
  a 1,2-diacyl-sn-glycero-3-phospho-L-serine + H(+) = a 1,2-diacyl-sn-glycero-3-phosphoethanolamine + CO2 [RHEA:20828]
  Cofactors: pyruvate
  Location: [Phosphatidylserine decarboxylase 1 beta chain]: Mitochondrion. Mitochondrion inner membrane; Single-pass membrane protein; Intermembrane side. [Phosphatidylserine decarboxylase 1 alpha chain]: Mitochondrion. Mitochondrion inner membrane; Peripheral membrane protein; Intermembrane side
  Function: Catalyzes the formation of phosphatidylethanolamine (PtdEtn) from phosphatidylserine (PtdSer). Plays a central role in phospholipid metabolism and in the interorganelle trafficking of phosphatidylserine (By similarity). Together with psd2 and psd3, responsible for the majority of phosphatidylethanolamine synthesis (PubMed:19286980).
  Evidence for the pathway: by sequence model
Step 2 of 2: Phosphatidylserine decarboxylase proenzyme 2, mitochondrial, gene psd2, UniProt Q9UTB5, EC 4.1.1.65
  a 1,2-diacyl-sn-glycero-3-phospho-L-serine + H(+) = a 1,2-diacyl-sn-glycero-3-phosphoethanolamine + CO2 [RHEA:20828]
  Cofactors: pyruvate
  Location: [Phosphatidylserine decarboxylase 2 beta chain]: Mitochondrion. Mitochondrion inner membrane; Single-pass membrane protein; Intermembrane side. Nucleus envelope. [Phosphatidylserine decarboxylase 2 alpha chain]: Mitochondrion. Mitochondrion inner membrane; Peripheral membrane protein; Intermembrane side. Nucleus envelope. Lipid droplet. Endoplasmic reticulum membrane
  Function: Catalyzes the formation of phosphatidylethanolamine (PtdEtn) from phosphatidylserine (PtdSer). Plays a central role in phospholipid metabolism and in the interorganelle trafficking of phosphatidylserine (By similarity). Together with psd1 and psd3, responsible for the majority of phosphatidylethanolamine synthesis (PubMed:19286980). Plays a role in lipid droplet biogenesis at the endoplasmic reticulum membrane (PubMed:34818062).
  Evidence for the pathway: by sequence model
Step 2 of 2: Phosphatidylserine decarboxylase proenzyme 3, gene psd3, UniProt O14111, EC 4.1.1.65
  a 1,2-diacyl-sn-glycero-3-phospho-L-serine + H(+) = a 1,2-diacyl-sn-glycero-3-phosphoethanolamine + CO2 [RHEA:20828]
  Cofactors: pyruvate, Ca(2+)
  Location: Golgi apparatus membrane; Peripheral membrane protein; Cytoplasmic side. Endosome membrane; Peripheral membrane protein; Cytoplasmic side. Cytoplasm
  Function: Catalyzes the formation of phosphatidylethanolamine (PtdEtn) from phosphatidylserine (PtdSer). Plays a central role in phospholipid metabolism and in the interorganelle trafficking of phosphatidylserine (By similarity). Together with psd1 and psd2, responsible for the majority of phosphatidylethanolamine synthesis (PubMed:19286980).
  Evidence for the pathway: by sequence model

Sub-pathway: phosphatidylethanolamine from ethanolamine
Step 2 of 3: Probable ethanolamine-phosphate cytidylyltransferase, gene SPAC15E1.05c, UniProt Q9UTI6, EC 2.7.7.14
  phosphoethanolamine + CTP + H(+) = CDP-ethanolamine + diphosphate [RHEA:24592]
